MetaCyc pathway: ethiin metabolism

7 reactions in ModelSEED biochemistry, ordered through shared intermediates.

1. rxn25232 | RXN-8919.c | L-Cysteine + Bimethyl => 2 H+ + 3-(Ethylthio)alanine
2. rxn25229 | RXN-8915.c | H2O + O2 + 3-(Ethylthio)alanine <=> H2O2 + 3-(ethylsulfinyl)-L-alanine
3. rxn25230 | RXN-8916.c | H2O + 3-(ethylsulfinyl)-L-alanine <=> NH3 + Pyruvate + ethylsulfenate | EC 4.4.1.4
4. rxn46282 | unnamed reaction | 2 ethylsulfenate => H2O + diethyl thiosulfinate
5. rxn43196 | unnamed reaction | O-Acetyl-L-serine + ethanethiol => Acetate + H+ + 3-(Ethylthio)alanine
6. rxn14245 | 2-Aminoacrylate aminohydrolase | H2O + Dehydroalanine => NH3 + Pyruvate | EC 4.3.1.17
7. rxn42541 | unnamed reaction | 3-(ethylsulfinyl)-L-alanine <=> Dehydroalanine + ethylsulfenate

Classes: Sulfur-Containing Secondary Compound Biosynthesis; Secondary Metabolite Biosynthesis

Contained in: superpathway of Allium flavor precursors